Pathway figure: Mechanism of action displayed by ERAP2 ISO3 and ISO4 in the antigen presentation pathway
Paper: An Overview on ERAP Roles in Infectious Diseases. Irma Saulle, et al. Cells. 2020 Mar;9(3):720. PMC7140696, Figure 2
Candidate Homo sapiens genes, from OCR of the figure and alias matching: ERAP2, ERAP1

Caption: Schematic representation of the mechanism of action displayed by ERAP2 ISO3 and ISO4 in the antigen presentation pathway. (A). Following virus infection rs2248374-A ERAP2 expressing cells produce wild type ERAP2 (ERAP2-wt) which can homodimerize or heterodimerize with ERAP1-wt (ERAP2-wt+ERAP2-wt; ERAP1-wt+ERAP2-wt), in order to process viral antigens to be presented on cell surface for recognition by specific cytotoxic T lymphocyte (CTL) clones. (B). Following virus infection rs2248374-G ERAP2 expressing cells may transcribe two alternative spliced isoforms: ERAP2-ISO3 and ERAP2-ISO4. This two variants, unlike ERAP2-wt, lack the catalytic domain but can still heterodimerize with both ERAP2-wt and ERAP1-wt. As a result, these unconventional heterodimers (ISO3+ERAP2-wt; ISO3+ERAP1-wt; ISO4+ERAP2-wt; ISO4+ERAP1-wt) may process viral antigens differently from the canonical ones, generating an alternative antigenic repertoire. This in turn may activate other CTL clones and more broadly a more or less protective response by the immune system.
